PMID:27783602 mouse
Organism: Mus musculus
Type: Gene Ontology causal activity model

Activities:
1. activity of Chaserr [PMID 27783602]
   occurs in: nucleus [PMID 27783602]

2. activity of Chaserr [PMID 27783602]
   occurs in: chromatin [PMID 27783602]

3. activity of Chaserr [PMID 27783602]
   occurs in: lymphocyte [PMID 27783602]

4. activity of Chaserr [PMID 27783602]
   occurs in: neuron [PMID 27783602]

5. activity of Chaserr [PMID 27783602]
   occurs in: fibroblast [PMID 27783602]

6. activity of Chaserr [PMID 27783602]
   part of: post-embryonic development [PMID 27783602]

7. activity of Chaserr [PMID 27783602]
   part of: multicellular organism growth [PMID 27783602]

8. activity of Chaserr [PMID 27783602]
   part of: thymus development [PMID 27783602]

9. activity of Chaserr [PMID 27783602]
   part of: adipose tissue development [PMID 27783602]

10. activity of Chaserr [PMID 27783602]
   part of: skeletal system development [PMID 27783602]

11. activity of Chaserr [PMID 27783602]
   part of: gene expression (occurs in embryonic fibroblast; input Chd2) [PMID 27783602]

12. activity of Chaserr [PMID 27783602]
   part of: gene expression (occurs in liver; input Chd2) [PMID 27783602]

13. activity of Chaserr [PMID 27783602]
   part of: gene expression (occurs in brain; input Chd2) [PMID 27783602]

14. activity of Chaserr [PMID 27783602]
   part of: gene expression (occurs in spleen; input Chd2) [PMID 27783602]

15. activity of Chaserr [PMID 27783602]
   part of: gene expression (occurs in thymus; input Chd2) [PMID 27783602]

16. activity of Chaserr [PMID 27783602]
   part of: gene expression (occurs in embryonic stem cell; input Chd2) [PMID 27783602]

17. activity of Chaserr [PMID 27783602]
   part of: gene expression (occurs in embryonic fibroblast; input Ctsk; input Cpt1c; input Dapk3) [PMID 27783602]

18. activity of Chd2 [PMID 27783602]
   part of: gene expression (occurs in embryonic fibroblast) [PMID 27783602]

19. activity of Chaserr [PMID 27783602]
   part of: co-transcriptional gene silencing by RNA interference machinery (occurs in embryonic fibroblast) [PMID 27783602]

20. activity of Chaserr [PMID 27783602]
   part of: regulation of transcription elongation by RNA polymerase II (occurs in embryonic fibroblast) [PMID 27783602]

21. RNA binding, enabled by Cdh2 [PMID 27783602]
   occurs in: embryonic fibroblast [PMID 27783602]

Gene products: Cdh2, Chaserr, Chd2, Cpt1c, Ctsk, Dapk3